AT5G45950, GDSL esterase/lipase (Arabidopsis thaliana)

Lipid-related gene in the LIPID MAPS Proteome Database (LMP010331). Gene ID 834635. UniProt Q9FJ41.

Synonyms: K15I22.15; K15I22_15
Alternate names: GDSL esterase/lipase
EC Number: 3.1.1.-
Similarity: Belongs to the 'GDSL' lipolytic enzyme family. {ECO:0000305}.
Subcellular Location: Secreted {ECO:0000305}.
BioCyc pathways: triacylglycerol degradation
GO function: hydrolase activity, acting on ester bonds (IEA)
GO process: lipid catabolic process (IEA)
GO component: extracellular region (IEA)
Domains: Lipase, GDSL